One subsystem of iAT_PLT_636, a genome-scale metabolic model of Homo sapiens: 5 reactions and 4 genes.

reaction | equation | compartment | EC | gene rule | PMID
Galactokinase | ATP + D-Galactose → ADP + Alpha-D-Galactose 1-phosphate + H+ | cytosol | 2.7.1.6 | GALK1 | -
UDPglucose--hexose-1-phosphate uridylyltransferase | Alpha-D-Galactose 1-phosphate + UDPglucose ⇌ D-Glucose 1-phosphate + UDPgalactose | cytosol | 2.7.7.12 | GALT | -
UTP-glucose-1-phosphate uridylyltransferase (irreversible) | D-Glucose 1-phosphate + H+ + UTP ⇌ Diphosphate + UDPglucose | cytosol | 2.7.7.9, 2.7.7.64 | UGP2 | -
UDPglucose 4-epimerase | UDPglucose ⇌ UDPgalactose | cytosol | 5.1.3.2 | GALE | -
Galactose 1 phosphate uridylyltransferase | Alpha-D-Galactose 1-phosphate + H+ + UTP ⇌ Diphosphate + UDPgalactose | cytosol | 2.7.7.10, 2.7.7.64 | GALT | -

Genes: GALT, GALE, UGP2, GALK1

Subsystem: Galactose metabolism